Biosynthesis of pallidocin in Aeribacillus pallidus

Organism: Aeribacillus pallidus (NCBI taxon 33936)
Biosynthetic class: ribosomal, RiPP (RiPP type Glycocin)
Locus: NZ_LVHY01000134.1, positions 2400-7600. Evidence linking the locus to the compound: Heterologous expression
Annotation: completeness complete, quality questionable.

Compounds
- pallidocin: bioactivity: antibacterial

Genes, in cluster order
- palA (A3Q35_RS17335, WP_066251537.1; 61 aa, + strand): pallidocin. predicted role: biosynthetic; domains sublancin
- palS (A3Q35_RS17340, WP_066251544.1; 432 aa, + strand): pallidocin S-glycosyltransferase. predicted role: biosynthetic, additional; domains Glycos_transf_2
- palT (A3Q35_RS17345, WP_082829620.1; 715 aa, + strand): pallidocin leader peptidase/ABC transporter. predicted role: transport; domains Peptidase_C39
- A3Q35_RS17350 (WP_066251542.1; 135 aa, + strand): thioredoxin family protein
- A3Q35_RS17355 (WP_261308805.1; 148 aa, + strand): disulfide bond formation protein B

References: doi:10.1038/s41467-019-09065-5, PMID 30183259